Reaction: (E)-ferulate + H2O = 3-hydroxy-3-(4-hydroxy-3-methoxyphenyl)propanoate
Mass and charge balanced.
Compounds:
- (E)-ferulate (MNXM573; chebi:29749), C10H9O4, charge -1, SMILES COC1=CC(/C=C/C(=O)[O-])=CC=C1O
- H2O (WATER; mnx:WATER), H2O, charge 0, SMILES [H]O[H]
- 3-hydroxy-3-(4-hydroxy-3-methoxyphenyl)propanoate (MNXM811885; chebi:229973), C10H11O5, charge -1, SMILES COC1=CC(C(O)CC(=O)[O-])=CC=C1O

The same reaction in each source database:
- KEGG: Ferulate + H2O <=> 3-Hydroxy-3-(4-hydroxy-3-methoxyphenyl)propanoate
- Rhea: (E)-ferulate + H2O = 3-hydroxy-3-(4-hydroxy-3-methoxyphenyl)propanoate

Names: ferulate hydratase/lyase
EC numbers: 4.1.2.65 (ferulate hydratase/lyase)
Source identifiers: KEGG R13322, Rhea 79427
MetaNetX MNXR203029
